(1'S,5'R)-5'-Hydroxyaverantin (cpd31145) in ModelSEED biochemistry

formula C20H20O8, charge 0, mass 388.1158; SMILES C[C@@H](O)CCC[C@H](O)c1c(O)cc2c(c1O)C(=O)c1c(O)cc(O)cc1C2=O; InChIKey GGNDESPZSKTNHV-PELKAZGASA-N

Synonyms: (1'S,5'R)-Hydroxyaverantin

KEGG C20501

Formed in:
- NADPH + O2 + H+ + (1'S)-averantin => H2O + NADP + (1'S,5'R)-5'-Hydroxyaverantin (rxn40151)
Consumed in:
- NAD + (1'S,5'R)-5'-Hydroxyaverantin <=> NADH + H+ + 5'-ketoaverantin (rxn40145)